WINAC complex

Organism: Homo sapiens

Subunits:
Actin-like protein 6A (ACTL6A, UniProt O96019). Involved in transcriptional activation and repression of select genes by chromatin remodeling (alteration of DNA-nucleosome topology). Required for maximal ATPase activity of SMARCA4/BRG1/BAF190A and for association of the SMARCA4/BRG1/BAF190A containing remodeling complex BAF with chromatin/nuclear matrix. Belongs to the neural progenitors-specific chromatin remodeling complex (npBAF complex) and is required for the proliferation of neural progenitors. During neural development a switch from a stem/progenitor to a post-mitotic chromatin remodeling mechanism occurs as neurons exit the cell cycle and become committed to their adult state. The transition from proliferating neural stem/progenitor cells to post-mitotic neurons requires a switch in subunit composition of the npBAF and nBAF complexes. As neural progenitors exit mitosis and differentiate into neurons, npBAF complexes which contain ACTL6A/BAF53A and PHF10/BAF45A, are exchanged for homologous alternative ACTL6B/BAF53B and DPF1/BAF45B or DPF3/BAF45C subunits in neuron-specific complexes (nBAF). The npBAF complex is essential for the self-renewal/proliferative capacity of the multipotent neural stem cells. The nBAF complex along with CREST plays a role regulating the activity of genes essential for dendrite growth (By similarity). Component of the NuA4 histone acetyltransferase (HAT) complex which is involved in transcriptional activation of select genes principally by acetylation of nucleosomal histones H4 and H2A. This modification may both alter nucleosome - DNA interactions and promote interaction of the modified histones with other proteins which positively regulate transcription. This complex may be required for the activation of transcriptional programs associated with oncogene and proto-oncogene mediated growth induction, tumor suppressor mediated growth arrest and replicative senescence, apoptosis, and DNA repair. NuA4 may also play a direct role in DNA repair when recruited to sites of DNA damage. Putative core component of the chromatin remodeling INO80 complex which is involved in transcriptional regulation, DNA replication and probably DNA repair.
AT-rich interactive domain-containing protein 1A (ARID1A, UniProt O14497). Involved in transcriptional activation and repression of select genes by chromatin remodeling (alteration of DNA-nucleosome topology). Binds DNA non-specifically. Belongs to the neural progenitors-specific chromatin remodeling complex (npBAF complex) and the neuron-specific chromatin remodeling complex (nBAF complex). During neural development a switch from a stem/progenitor to a post-mitotic chromatin remodeling mechanism occurs as neurons exit the cell cycle and become committed to their adult state. The transition from proliferating neural stem/progenitor cells to post-mitotic neurons requires a switch in subunit composition of the npBAF and nBAF complexes. As neural progenitors exit mitosis and differentiate into neurons, npBAF complexes which contain ACTL6A/BAF53A and PHF10/BAF45A, are exchanged for homologous alternative ACTL6B/BAF53B and DPF1/BAF45B or DPF3/BAF45C subunits in neuron-specific complexes (nBAF). The npBAF complex is essential for the self-renewal/proliferative capacity of the multipotent neural stem cells. The nBAF complex along with CREST plays a role regulating the activity of genes essential for dendrite growth (By similarity).
Tyrosine-protein kinase BAZ1B (BAZ1B, UniProt Q9UIG0), EC 2.7.10.2. Atypical tyrosine-protein kinase that plays a central role in chromatin remodeling and acts as a transcription regulator. Involved in DNA damage response by phosphorylating 'Tyr-142' of histone H2AX (H2AXY142ph). H2AXY142ph plays a central role in DNA repair and acts as a mark that distinguishes between apoptotic and repair responses to genotoxic stress. Essential component of the WICH complex, a chromatin remodeling complex that mobilizes nucleosomes and reconfigures irregular chromatin to a regular nucleosomal array structure. The WICH complex regulates the transcription of various genes, has a role in RNA polymerase I and RNA polymerase III transcription, mediates the histone H2AX phosphorylation at 'Tyr-142', and is involved in the maintenance of chromatin structures during DNA replication processes. In the complex, it mediates the recruitment of the WICH complex to replication foci during DNA replication.
Chromatin assembly factor 1 subunit A (CHAF1A, UniProt Q13111). Core component of the CAF-1 complex, a complex thought to mediate chromatin assembly in DNA replication and DNA repair. Assembles histone octamers onto replicating DNA in vitro. CAF-1 performs the first step of the nucleosome assembly process, bringing newly synthesized histones H3 and H4 to replicating DNA; histones H2A/H2B can bind to this chromatin precursor subsequent to DNA replication to complete the histone octamer. CHAF1A binds to histones H3 and H4. It may play a role in heterochromatin maintenance in proliferating cells by bringing newly synthesized cbx proteins to heterochromatic DNA replication foci (By similarity).
Probable global transcription activator SNF2L2 (SMARCA2, UniProt P51531), EC 3.6.4.-. Transcriptional coactivator cooperating with nuclear hormone receptors to potentiate transcriptional activation. Belongs to the neural progenitors-specific chromatin remodeling complex (npBAF complex) and the neuron-specific chromatin remodeling complex (nBAF complex). During neural development a switch from a stem/progenitor to a postmitotic chromatin remodeling mechanism occurs as neurons exit the cell cycle and become committed to their adult state. The transition from proliferating neural stem/progenitor cells to postmitotic neurons requires a switch in subunit composition of the npBAF and nBAF complexes. As neural progenitors exit mitosis and differentiate into neurons, npBAF complexes which contain ACTL6A/BAF53A and PHF10/BAF45A, are exchanged for homologous alternative ACTL6B/BAF53B and DPF1/BAF45B or DPF3/BAF45C subunits in neuron-specific complexes (nBAF). The npBAF complex is essential for the self-renewal/proliferative capacity of the multipotent neural stem cells. The nBAF complex along with CREST plays a role regulating the activity of genes essential for dendrite growth (By similarity).
Transcription activator BRG1 (SMARCA4, UniProt P51532), EC 3.6.4.-. Transcriptional coactivator cooperating with nuclear hormone receptors to potentiate transcriptional activation. Component of the CREST-BRG1 complex, a multiprotein complex that regulates promoter activation by orchestrating a calcium-dependent release of a repressor complex and a recruitment of an activator complex. In resting neurons, transcription of the c-FOS promoter is inhibited by BRG1-dependent recruitment of a phospho-RB1-HDAC repressor complex. Upon calcium influx, RB1 is dephosphorylated by calcineurin, which leads to release of the repressor complex. At the same time, there is increased recruitment of CREBBP to the promoter by a CREST-dependent mechanism, which leads to transcriptional activation. The CREST-BRG1 complex also binds to the NR2B promoter, and activity-dependent induction of NR2B expression involves a release of HDAC1 and recruitment of CREBBP. Belongs to the neural progenitors-specific chromatin remodeling complex (npBAF complex) and the neuron-specific chromatin remodeling complex (nBAF complex). During neural development a switch from a stem/progenitor to a post-mitotic chromatin remodeling mechanism occurs as neurons exit the cell cycle and become committed to their adult state. The transition from proliferating neural stem/progenitor cells to post-mitotic neurons requires a switch in subunit composition of the npBAF and nBAF complexes. As neural progenitors exit mitosis and differentiate into neurons, npBAF complexes which contain ACTL6A/BAF53A and PHF10/BAF45A, are exchanged for homologous alternative ACTL6B/BAF53B and DPF1/BAF45B or DPF3/BAF45C subunits in neuron-specific complexes (nBAF). The npBAF complex is essential for the self-renewal/proliferative capacity of the multipotent neural stem cells. The nBAF complex along with CREST plays a role regulating the activity of genes essential for dendrite growth. SMARCA4/BAF190A may promote neural stem cell self-renewal/proliferation by enhancing Notch-dependent proliferative signals, while concurrently making the neural stem cell insensitive to SHH-dependent differentiating cues (By similarity). Acts as a corepressor of ZEB1 to regulate E-cadherin transcription and is required for induction of epithelial-mesenchymal transition (EMT) by ZEB1.
SWI/SNF-related matrix-associated actin-dependent regulator of chromatin subfamily B member 1 (SMARCB1, UniProt Q12824). Core component of the BAF (hSWI/SNF) complex. This ATP-dependent chromatin-remodeling complex plays important roles in cell proliferation and differentiation, in cellular antiviral activities and inhibition of tumor formation. The BAF complex is able to create a stable, altered form of chromatin that constrains fewer negative supercoils than normal. This change in supercoiling would be due to the conversion of up to one-half of the nucleosomes on polynucleosomal arrays into asymmetric structures, termed altosomes, each composed of 2 histones octamers. Stimulates in vitro the remodeling activity of SMARCA4/BRG1/BAF190A. Involved in activation of CSF1 promoter. Belongs to the neural progenitors-specific chromatin remodeling complex (npBAF complex) and the neuron-specific chromatin remodeling complex (nBAF complex). During neural development a switch from a stem/progenitor to a post-mitotic chromatin remodeling mechanism occurs as neurons exit the cell cycle and become committed to their adult state. The transition from proliferating neural stem/progenitor cells to post-mitotic neurons requires a switch in subunit composition of the npBAF and nBAF complexes. As neural progenitors exit mitosis and differentiate into neurons, npBAF complexes which contain ACTL6A/BAF53A and PHF10/BAF45A, are exchanged for homologous alternative ACTL6B/BAF53B and DPF1/BAF45B or DPF3/BAF45C subunits in neuron-specific complexes (nBAF). The npBAF complex is essential for the self-renewal/proliferative capacity of the multipotent neural stem cells. The nBAF complex along with CREST plays a role regulating the activity of genes essential for dendrite growth (By similarity). Plays a key role in cell-cycle control and causes cell cycle arrest in G0/G1.
SWI/SNF complex subunit SMARCC1 (SMARCC1, UniProt Q92922). Involved in transcriptional activation and repression of select genes by chromatin remodeling (alteration of DNA-nucleosome topology). May stimulate the ATPase activity of the catalytic subunit of the complex. Belongs to the neural progenitors-specific chromatin remodeling complex (npBAF complex) and the neuron-specific chromatin remodeling complex (nBAF complex). During neural development a switch from a stem/progenitor to a post-mitotic chromatin remodeling mechanism occurs as neurons exit the cell cycle and become committed to their adult state. The transition from proliferating neural stem/progenitor cells to post-mitotic neurons requires a switch in subunit composition of the npBAF and nBAF complexes. As neural progenitors exit mitosis and differentiate into neurons, npBAF complexes which contain ACTL6A/BAF53A and PHF10/BAF45A, are exchanged for homologous alternative ACTL6B/BAF53B and DPF1/BAF45B or DPF3/BAF45C subunits in neuron-specific complexes (nBAF). The npBAF complex is essential for the self-renewal/proliferative capacity of the multipotent neural stem cells. The nBAF complex along with CREST plays a role regulating the activity of genes essential for dendrite growth (By similarity).
SWI/SNF complex subunit SMARCC2 (SMARCC2, UniProt Q8TAQ2). Involved in transcriptional activation and repression of select genes by chromatin remodeling (alteration of DNA-nucleosome topology). Can stimulate the ATPase activity of the catalytic subunit of these complexes. May be required for CoREST dependent repression of neuronal specific gene promoters in non-neuronal cells. Belongs to the neural progenitors-specific chromatin remodeling complex (npBAF complex) and the neuron-specific chromatin remodeling complex (nBAF complex). During neural development a switch from a stem/progenitor to a post-mitotic chromatin remodeling mechanism occurs as neurons exit the cell cycle and become committed to their adult state. The transition from proliferating neural stem/progenitor cells to post-mitotic neurons requires a switch in subunit composition of the npBAF and nBAF complexes. As neural progenitors exit mitosis and differentiate into neurons, npBAF complexes which contain ACTL6A/BAF53A and PHF10/BAF45A, are exchanged for homologous alternative ACTL6B/BAF53B and DPF1/BAF45B or DPF3/BAF45C subunits in neuron-specific complexes (nBAF). The npBAF complex is essential for the self-renewal/proliferative capacity of the multipotent neural stem cells. The nBAF complex along with CREST plays a role regulating the activity of genes essential for dendrite growth (By similarity).
SWI/SNF-related matrix-associated actin-dependent regulator of chromatin subfamily D member 1 (SMARCD1, UniProt Q96GM5). Involved in chromatin remodeling. Belongs to the neural progenitors-specific chromatin remodeling complex (npBAF complex) and the neuron-specific chromatin remodeling complex (nBAF complex). During neural development a switch from a stem/progenitor to a post-mitotic chromatin remodeling mechanism occurs as neurons exit the cell cycle and become committed to their adult state. The transition from proliferating neural stem/progenitor cells to post-mitotic neurons requires a switch in subunit composition of the npBAF and nBAF complexes. As neural progenitors exit mitosis and differentiate into neurons, npBAF complexes which contain ACTL6A/BAF53A and PHF10/BAF45A, are exchanged for homologous alternative ACTL6B/BAF53B and DPF1/BAF45B or DPF3/BAF45C subunits in neuron-specific complexes (nBAF). The npBAF complex is essential for the self-renewal/proliferative capacity of the multipotent neural stem cells. The nBAF complex along with CREST plays a role regulating the activity of genes essential for dendrite growth (By similarity). Has a strong influence on vitamin D-mediated transcriptional activity from an enhancer vitamin D receptor element (VDRE). May be a link between mammalian SWI-SNF-like chromatin remodeling complexes and the vitamin D receptor (VDR) heterodimer. Mediates critical interactions between nuclear receptors and the BRG1/SMARCA4 chromatin-remodeling complex for transactivation.
SWI/SNF-related matrix-associated actin-dependent regulator of chromatin subfamily E member 1 (SMARCE1, UniProt Q969G3). Involved in transcriptional activation and repression of select genes by chromatin remodeling (alteration of DNA-nucleosome topology). Belongs to the neural progenitors-specific chromatin remodeling complex (npBAF complex) and the neuron-specific chromatin remodeling complex (nBAF complex). During neural development a switch from a stem/progenitor to a post-mitotic chromatin remodeling mechanism occurs as neurons exit the cell cycle and become committed to their adult state. The transition from proliferating neural stem/progenitor cells to post-mitotic neurons requires a switch in subunit composition of the npBAF and nBAF complexes. As neural progenitors exit mitosis and differentiate into neurons, npBAF complexes which contain ACTL6A/BAF53A and PHF10/BAF45A, are exchanged for homologous alternative ACTL6B/BAF53B and DPF1/BAF45B or DPF3/BAF45C subunits in neuron-specific complexes (nBAF). The npBAF complex is essential for the self-renewal/proliferative capacity of the multipotent neural stem cells. The nBAF complex along with CREST plays a role regulating the activity of genes essential for dendrite growth (By similarity). Required for the coactivation of estrogen responsive promoters by Swi/Snf complexes and the SRC/p160 family of histone acetyltransferases (HATs). Also specifically interacts with the CoREST corepressor resulting in repression of neuronal specific gene promoters in non-neuronal cells.
FACT complex subunit SPT16 (SUPT16H, UniProt Q9Y5B9). Component of the FACT complex, a general chromatin factor that acts to reorganize nucleosomes. The FACT complex is involved in multiple processes that require DNA as a template such as mRNA elongation, DNA replication and DNA repair. During transcription elongation the FACT complex acts as a histone chaperone that both destabilizes and restores nucleosomal structure. It facilitates the passage of RNA polymerase II and transcription by promoting the dissociation of one histone H2A-H2B dimer from the nucleosome, then subsequently promotes the reestablishment of the nucleosome following the passage of RNA polymerase II. The FACT complex is probably also involved in phosphorylation of 'Ser-392' of p53/TP53 via its association with CK2 (casein kinase II).
DNA topoisomerase 2-beta (TOP2B, UniProt Q02880), EC 5.99.1.3. Control of topological states of DNA by transient breakage and subsequent rejoining of DNA strands. Topoisomerase II makes double-strand breaks. Indirectly ivolved in vitamin D- coupled transcription regulation via its association with the WINAC complex, a chromatin-remodeling complex recruited by vitamin D receptor (VDR), which is required for the ligand-bound VDR- mediated transrepression of the CYP27B1 gene
Vitamin D3 receptor (VDR, UniProt P11473). Nuclear hormone receptor. Transcription factor that mediates the action of vitamin D3 by controlling the expression of hormone sensitive genes. Regulates transcription of hormone sensitive genes via its association with the WINAC complex, a chromatin-remodeling complex. Recruited to promoters via its interaction with the WINAC complex subunit BAZ1B/WSTF, which mediates the interaction with acetylated histones, an essential step for VDR-promoter association. Plays a central role in calcium homeostasis